Relations of Homo sapiens C1DP3 in Comparative Toxicogenomics Database, through Pathway Commons

C1DP3 is affected by butanal [PMID 26079696].